# TOR1AIP1
Organism: Homo sapiens

Complexes listed under this subunit:
TOR1AIP1 x2 [PDB; PDB:4tvs]
LAP1-TOR1A complex: TOR1A, TOR1AIP1 [CORUM; PMID 15767459]
HT_DM_Cluster232: FAM177B, TOR1AIP1, FAM177A1, TOR1AIP2 [Compleat; PMID 22036573]